Complex: Tap42p/Sit4p/Rrd1p complex
Organism: Saccharomyces cerevisiae S288C
Source: CYC2008 curated catalogue

Subunits:
RRD1
SIT4
TAP42

Method: Affinity Capture-Western
References: PMID 15689491